enabled by DFM1 Scer
GO-CAM causal activity model. Organism: Saccharomyces cerevisiae S288C.
Gene products: DFM1

Activities:
1. protein folding chaperone, enabled by DFM1 [direct assay: PMID 36689475]
   occurs in: endoplasmic reticulum [PMID 36689475]
   part of: endoplasmic reticulum unfolded protein response [PMID 36689475]